MNXR149811: lathosterol,ferrocytochrome b5:oxygen oxidoreductase 5,6-dehydrogenating

Reaction: 2 Ferricytochrome b5 + 7-dehydrocholesterol + 2 H2O = 2 Ferrocytochrome b5 + O2 + lathosterol
Not balanced or not checked.
Compounds:
- Ferricytochrome b5 (MNXM726598; keggC:C00996)
- 7-dehydrocholesterol (MNXM730454; chebi:17759), C27H44O, charge 0, SMILES CC(C)CCC[C@@H](C)[C@H]1CC[C@H]2C3=CC=C4C[C@@H](O)CC[C@]4(C)[C@H]3CC[C@]12C
- H2O (WATER; mnx:WATER), H2O, charge 0, SMILES [H]O[H]
- Ferrocytochrome b5 (MNXM726616; keggC:C00999)
- O2 (MNXM735438; chebi:15379), O2, charge 0, SMILES O=O
- lathosterol (MNXM810; chebi:17168), C27H46O, charge 0, SMILES CC(C)CCC[C@@H](C)[C@H]1CC[C@H]2C3=CC[C@H]4C[C@@H](O)CC[C@]4(C)[C@H]3CC[C@]12C
EC numbers: 1.14.19.20 (Delta(7)-sterol 5(6)-desaturase)

The same reaction in each source database:
- KEGG R07215 (lathosterol,ferrocytochrome b5:oxygen oxidoreductase 5,6-dehydrogenating): Lathosterol + 2 Ferrocytochrome b5 + Oxygen + 2 H+ <=> 7-Dehydrocholesterol + 2 Ferricytochrome b5 + 2 H2O
